Drug group: alpha1-Adrenergic receptor specific agonist
KEGG drug group DG01654

Class
- Cardiovascular agent
- DG01456  Adrenergic receptor agonist
- DG01450  alpha-Adrenergic receptor agonist
- DG01448  alpha1-Adrenergic receptor agonist

Members
- Adrenalone
- D02774  Adrenalone (USAN/INN)
- D07560  Adrenalone hydrochloride
- Etilefrine
- D07931  Etilefrine (INN)
- D01573  Etilefrine hydrochloride (JP17)  <JP>
- Norfenefrine
- D08286  Norfenefrine (INN)
- D01405  Norfenefrine hydrochloride (JAN)
- Phenylephrine
- D08365  Phenylephrine (INN)
- D00511  Phenylephrine hydrochloride (JP17/USP)  <JP/US>
- D08366  Phenylephrine tartrate
- D08966  Phenylephrine bitartrate (USP)
- Methoxamine
- D08201  Methoxamine (BAN)
- D01020  Methoxamine hydrochloride (JAN)
- Midodrine
- D08220  Midodrine (INN)
- D01307  Midodrine hydrochloride (JAN/USP)  <JP/US>
- Oxymetazoline
- D08322  Oxymetazoline (INN)
- D01022  Oxymetazoline hydrochloride (JAN/USP)  <JP/US>
- Tetryzoline
- D08578  Tetryzoline (INN)
- D00756  Tetrahydrozoline nitrate (JAN)
- D01023  Tetrahydrozoline hydrochloride (JAN/USP)
- Xylometazoline
- D08684  Xylometazoline (INN)
- D00757  Xylometazoline hydrochloride (USP)
- Naphazoline
- D08253  Naphazoline (INN)
- D00743  Naphazoline hydrochloride (JP17/USP)  <US>
- D01021  Naphazoline nitrate (JP17)  <JP>
- Tramazoline
- D08624  Tramazoline (INN)
- D01347  Tramazoline hydrochloride (JAN/USAN)  <JP>
- D02901  Amidephrine mesylate (USAN); Amidefrine mesilate (INN)
- D06394  Dabuzalgron hydrochloride (USAN)
- D09784  Garomefrine hydrochloride (JAN)
